enabled by MED2 Scer
GO-CAM causal activity model. Organism: Saccharomyces cerevisiae S288C.
Gene products: MED2

Activities:
1. activity of MED2 [mutant phenotype: PMID 33045248]
   is causally upstream of or within response to endoplasmic reticulum stress [mutant phenotype: PMID 33045248]